MNXR179312: CITRULLINASE-RXN

Reaction: CO2 + NH4(+) + L-ornithine = L-citrulline
Not balanced or not checked.
Compounds:
- CO2 (MNXM13; chebi:16526), CO2, charge 0, SMILES O=C=O
- NH4(+) (MNXM729302; chebi:28938), H4N, charge 1, SMILES [H][N+]([H])([H])[H]
- L-ornithine (MNXM741175; chebi:46911), C5H13N2O2, charge 1, SMILES [NH3+]CCC[C@H]([NH3+])C(=O)[O-]
- L-citrulline (MNXM732471; chebi:57743), C6H13N3O3, charge 0, SMILES NC(=O)NCCC[C@H]([NH3+])C(=O)[O-]

The same reaction in each source database:
- ModelSEED rxn30630 (CITRULLINASE-RXN; reac_235): Citrulline = CO2 + NH3 + Ornithine
